Regulation of activated PAK-2p34 by proteasome mediated degradation
Signed pathway graph from Reactome. Organism: Homo sapiens.
Genes (2): PAK2, RPS27A

- UniProt:P62988 RPS27A subunit 1 76 1-76 is released or formed from 26S Proteasome, polyubiquitinated PAK-2p34
- ubiquitinated PAK-2p34 is a complex of UniProt:Q29502 PAK2 subunit 213 524 213-524, UniProt:P62988 RPS27A subunit 1 76 1-76, PAK2